Oligomeric conformation PrPc to anterograde axonal transport
KEGG network element N01202, Homo sapiens
Type: Variant

[Definition]
PRNP* -> (GSK3B,CK2) -| (KIF5+KLC)

[Steps]
1) PRNP* activates (GSK3B,CK2) (GSK3B, CSNK2A1, CSNK2A2, CSNK2B, CSNK2A3).
2) (GSK3B,CK2) inhibits (KIF5+KLC) ((KIF5A, KIF5B, KIF5C)+(KLC1, KLC2, KLC3, KLC4)).

[Variants]
5621v2 (PRNP*)  PRNP oligomeric conformation

[Genes]
PRNP; prion protein (GeneID 5621)
GSK3B; glycogen synthase kinase 3 beta (GeneID 2932)
CSNK2A1; casein kinase 2 alpha 1 (GeneID 1457)
CSNK2A2; casein kinase 2 alpha 2 (GeneID 1459)
CSNK2B; casein kinase 2 beta (GeneID 1460)
CSNK2A3; casein kinase 2 alpha 3 (GeneID 283106)
KIF5A; kinesin family member 5A (GeneID 3798)
KIF5B; kinesin family member 5B (GeneID 3799)
KIF5C; kinesin family member 5C (GeneID 3800)
KLC1; kinesin light chain 1 (GeneID 3831)
KLC2; kinesin light chain 2 (GeneID 64837)
KLC3; kinesin light chain 3 (GeneID 147700)
KLC4; kinesin light chain 4 (GeneID 89953)

[Network maps]
Prion disease (nt06465)
Pathways of neurodegeneration (nt06466)

[Pathways]
Prion disease (hsa05020)

[Diseases]
Prion disease (H00061)

[References]
Zamponi E and Pigino GF. Protein Misfolding, Signaling Abnormalities and Altered Fast Axonal Transport: Implications for Alzheimer and Prion Diseases. Front Cell Neurosci 13:350 (2019) doi:10.3389/fncel.2019.00350
Zamponi E et al. Prion protein inhibits fast axonal transport through a mechanism involving casein kinase 2. PLoS One 12:e0188340 (2017) doi:10.1371/journal.pone.0188340
